Patatin-like phospholipase domain-containing protein 5 (gene PNPLA5, UniProt Q7Z6Z6, HMDBP12139); also called GS2-like protein

Organism: Homo sapiens
EC: 3.1.1.3
Specific function: Has abundant triacylglycerol lipase activity.
Domains: Patatin (PF01734)

Associated metabolites
Diacylglycerol

Gene Ontology
Biological process: lipid homeostasis; triglyceride catabolic process
Cellular component: lipid particle; cytoplasm; membrane; cytosol
Molecular function: triglyceride lipase activity

References
PMID 14702039, PMID 15489334, PMID 10591208, PMID 16150821, PMID 16799181